TBL1XR1 (transducin (beta)-like 1 X-linked receptor 1)
Signalling relations curated in SPIKE. Organism: Homo sapiens.

- Member of: SMRT-HDAC3 (complex); NCOR-HDAC3 (complex)
- Upstream: ATM regulates (effect not stated) TBL1XR1 by phosphorylation [Matsuoka 2007, PMID 17525332]
- Interacts with: BCL6 (Y2H) [PMID 17145710]